glycolate and glyoxylate degradation II (PW002021)

Organism: Escherichia coli K-12 MG1655
Source: ECMDB

Proteins:
2-hydroxy-3-oxopropionate reductase_ (glxR, b0509, P77161); Aconitate hydratase 1 (acnA, b1276, P25516); Aconitate hydratase 2 (acnB, b0118, P36683); Citrate synthase (gltA, b0720, P0ABH7); D-malate dehydrogenase [decarboxylating] (dmlA, b1800, P76251); Glycerate kinase 2 (garK, b3124, P23524); Glyoxylate carboligase (gcl, b0507, P0AEP7); Isocitrate lyase (aceA, b4015, P0A9G6); L(+)-tartrate dehydratase subunit alpha (ttdA, b3061, P05847); L(+)-tartrate dehydratase subunit beta (ttdB, b3062, P0AC35); Malate synthase G (glcB, b2976, P37330); Uncharacterized protein ybhJ (ybhJ, b0771, P75764)

Metabolites:
2-Hydroxy-3-oxosuccinate; 3-Phosphoglycerate; ADP; Acetyl-CoA; Adenosine triphosphate; Carbon dioxide; Citric acid; Coenzyme A; Glyceric acid; Glyoxylic acid; Hydrogen ion; Isocitric acid; L-Malic acid; Magnesium; NAD; NADH; Oxalacetic acid; Succinic acid; Tartaric acid; Tartronate semialdehyde; Water; cis-Aconitic acid

Reactions of these enzymes among the pathway's metabolites:
1. Tartaric acid + NAD <=> NADH + Hydrogen Ion + 2-Hydroxy-3-oxosuccinate; enzyme: D-malate dehydrogenase [decarboxylating] (dmlA)
2. Tartaric acid => Oxalacetic acid + Water (PMID 22102590); enzyme: L(+)-tartrate dehydratase subunit alpha (ttdA), L(+)-tartrate dehydratase subunit beta (ttdB)
3. Oxalacetic acid + Water + Acetyl-CoA => Citric acid + Coenzyme A + Hydrogen Ion; enzyme: Citrate synthase (gltA)
4. Citric acid <=> cis-Aconitic acid + Water (R01325; PMID 21988831); enzyme: Aconitate hydratase 1 (acnA), Aconitate hydratase 2 (acnB), Uncharacterized protein ybhJ (ybhJ)
5. cis-Aconitic acid + Water <=> Isocitric acid (R01900; PMID 21988831); enzyme: Aconitate hydratase 1 (acnA), Aconitate hydratase 2 (acnB), Uncharacterized protein ybhJ (ybhJ)
6. Isocitric acid <=> Succinic acid + Glyoxylic acid; enzyme: Isocitrate lyase (aceA)
7. 2 Glyoxylic acid + Hydrogen Ion => Carbon dioxide + Tartronate semialdehyde; enzyme: Glyoxylate carboligase (gcl)
8. Tartronate semialdehyde + NADH + Hydrogen Ion => NAD + Glyceric acid; enzyme: 2-hydroxy-3-oxopropionate reductase_ (glxR)
9. Glyoxylic acid + Water + Acetyl-CoA => Coenzyme A + Hydrogen ion + L-Malic acid; enzyme: Malate synthase G (glcB)
10. Water + cis-Aconitic acid <=> Citric acid; enzyme: Aconitate hydratase 1 (acnA), Aconitate hydratase 2 (acnB), Uncharacterized protein ybhJ (ybhJ)
11. Citric acid <=> Isocitric acid (R01324; PMID 22102590); enzyme: Aconitate hydratase 1 (acnA), Aconitate hydratase 2 (acnB), Uncharacterized protein ybhJ (ybhJ)